Text mining of the figure suggests these Homo sapiens genes: RAC1, IRAK4, TOLLIP, MAVS, IRAK1, IRAK2, TRAF3, TRAF6, FADD, ECSIT, TAB1, STAT1, TBK1, IRF7, MTOR, IRF3, PIM1, TLR7, MYD88, TLR3, TLR8, TIRAP, TLR6

Caption: Brown rectangles indicate proteins identified in the present Octopus vulgaris library and blue rectangles indicate the absent ones. Brown rectangles with red letters indicate proteins in the NF-κB pathway. AKT: RAC-alpha serine/threonine-protein kinase; API1: Transcription factor AP-1; Casp8: Caspase 8; FADD: FAS-associated via death domain; IκB: Inhibitor of NF-κB; IKKε: Inhibitor of nuclear factor kappa-B kinase subunit epsilon; IRAK4: Interleukin-1 receptor-associated kinase 4; IRF3: Interferon regulatory factor 3; IκBα: NF-kappa-B inhibitor alpha; JNK: c-Jun N-terminal kinase; MEKK1: Mitogen-activated protein kinase knase 1; MKK4/6: Mitogen-activated protein kinase kinase 4/6; MyD88: Myeloid differentiation primary response protein 88; Mtor: Mechanistic target of rapamycin; NF-Κb: Nuclear factor kappa-B; PI3K: Phosphatidylinositol 3 kinase; PIM1: Proto-oncogene serine/threonine-protein kinase pim-1; p105: Nuclear factor NF-kappa-B p105 subunit; RAC1: Ras related C3 botulinum toxin substrate; Stat-1: Signal transducer and activator of transcription 1; SOCS-2/5: Suppressor of cytokine signaling; TAB1: TAK1-binding protein1; TAK1: TGF-beta activated protein kinase kinase 1; TIRAP: Toll-interleukin 1 receptor domain-containing adaptor protein; TLR2: Toll-like receptor 2; TLR4: Toll like receptor 4; TOLLIP: Toll interacting protein (├ direct inhibition); TRAF3: TNF receptor-associated factor 3; TRAF6: TNF receptor-associated factor 6; MAVS: Mitochondrial antiviral signaling protein that activates NF-kappa B and IRF 3; INFα/β: Interferon alpha/beta receptor; IRAK1–2: Interleukin receptor associated kinase 1, 2; IRF7: Interferon regulatory factor. P38MAPK: p38 mitogen-activated protein kinases; ECSIT: Evolutionarily conserved signaling intermediate in Toll pathways.
Paper: De Novo Transcriptome Sequencing of the Octopus vulgaris Hemocytes Using Illumina RNA-Seq Technology: Response to the Infection by the Gastrointestinal Parasite Aggregata octopiana . Sheila Castellanos-Martínez, et al. PLoS One. 2014;9(10):e107873. PMC4199593, F6
Pathway figure: De Novo Transcriptome Sequencing of the Octopus vulgaris Hemocytes Using Illumina RNA-Seq Technology: Response to the Infection by the Gastrointestinal Parasite Aggregata octopiana
